DNA Sensing in the Innate Immune Response
PMC7276919

Possible Homo sapiens genes, matched automatically to the figure's text: TLR9, ATG5, TRAF3, MYD88, IRF7, TRAF6, IRF1, IRAK1, IRAK4
